Insulin receptor substrate 2 (IRS2, UniProt Q9Y4H2)

Organism: Homo sapiens

Reactions it takes part in:
Insulin receptor substrate 2 => Insulin receptor substrate 2 with Phosphorylation; catalysed by Insulin receptor